# PAN2
Type: protein
Organism: Homo sapiens
Identifier: Q504Q3
Protein name: PAN2-PAN3 deadenylation complex catalytic subunit PAN2

Curated causal relations that act on it:
- ATM (Serine-protein kinase ATM) up-regulates the activity of PAN2 by phosphorylation at Ser1003 (TKSTIKPsQMSVARI).
  Evidence (PMID 33097710; Homo sapiens, HEK-293 cell): Here, we identify that USP52 directly interacts with and deubiquitinates CtIP, thereby promoting DNA end resection and HR. Mechanistically, USP52 removes the ubiquitination of CtIP to facilitate the phosphorylation and activation of CtIP at Thr-847. In addition, USP52 is phosphorylated by ATM at Ser-1003 after DNA damage, which enhances the catalytic activity of USP52.